MNXR192477: reaction in the MetaNetX namespace

Reaction: S-adenosyl-L-homocysteine (MNXM1102167) + 5'-deoxyadenosine (MNXM1103313) + Oxidized-flavodoxins (MNXM1105930) + L-methionine (MNXM738804) + 2-demethyl-8-methylmenaquinone-8 (MNXM818401) = Reduced-flavodoxins (MNXM1107626) + 2 S-adenosyl-L-methionine (MNXM1363767) + 2-demethylmenaquinone-8 (MNXM2178)
Not balanced or not checked.
EC numbers: 2.1.1.gk

The same reaction in each source database:
- ModelSEED rxn41820: 2 S-Adenosyl-L-methionine + 2-Demethylmenaquinone 8 + Reduced-flavodoxins = S-Adenosyl-homocysteine + L-Methionine + 5'-Deoxyadenosine + Oxidized-flavodoxins + 2-demethyl-8-methylmenaquinone-8
